RHEA:35823: dihydromethanopterin reductase [NAD(P)(+)]

Enzyme classification: EC 1.5.1.47, dihydromethanopterin reductase [NAD(P)(+)]
Equation: 5,6,7,8-tetrahydromethanopterin + NAD(+) = 7,8-dihydromethanopterin + NADH + H(+)
Left side:
- 5,6,7,8-tetrahydromethanopterin [5,6,7,8-tetrahydromethanopterin(3−)]: CHEBI:58103; formula C30H42N6O16P, charge -3; SMILES C[C@@H]1Nc2nc(N)[nH]c(=O)c2N[C@H]1[C@@H](C)Nc1ccc(C[C@H](O)[C@H](O)[C@H](O)CO[C@H]2O[C@H](COP(=O)([O-])O[C@@H](CCC(=O)[O-])C(=O)[O-])[C@@H](O)[C@H]2O)cc1
- NAD(+) [NAD(1−)]: CHEBI:57540; formula C21H26N7O14P2, charge -1; SMILES NC(=O)c1ccc[n+]([C@@H]2O[C@H](COP(=O)([O-])OP(=O)([O-])OC[C@H]3O[C@@H](n4cnc5c(N)ncnc54)[C@H](O)[C@@H]3O)[C@@H](O)[C@H]2O)c1
Right side:
- 7,8-dihydromethanopterin [7,8-dihydromethanopterin(3−)]: CHEBI:72788; formula C30H40N6O16P, charge -3; SMILES C[C@@H]1Nc2nc(N)[nH]c(=O)c2N=C1[C@@H](C)Nc1ccc(C[C@H](O)[C@H](O)[C@H](O)CO[C@H]2O[C@H](COP(=O)([O-])O[C@@H](CCC(=O)[O-])C(=O)[O-])[C@@H](O)[C@H]2O)cc1
- NADH [NADH(2−)]: CHEBI:57945; formula C21H27N7O14P2, charge -2; SMILES NC(=O)C1=CN([C@@H]2O[C@H](COP(=O)([O-])OP(=O)([O-])OC[C@H]3O[C@@H](n4cnc5c(N)ncnc54)[C@H](O)[C@@H]3O)[C@@H](O)[C@H]2O)C=CC1
- H(+) [hydron]: CHEBI:15378; formula H, charge 1; SMILES [H+]
Reaction SMILES (left to right): [H][C@@]1([C@@H](C)NC2=CC=C(C[C@H](O)[C@H](O)[C@H](O)CO[C@H]3O[C@H](COP(=O)([O-])O[C@@H](CCC(=O)[O-])C(=O)[O-])[C@@H](O)[C@H]3O)C=C2)NC2=C(N=C(N)NC2=O)N[C@H]1C.NC(=O)C1=CC=C[N+]([C@@H]2O[C@H](COP(=O)([O-])OP(=O)([O-])OC[C@H]3O[C@@H](N4C=NC5=C4N=CN=C5N)[C@H](O)[C@@H]3O)[C@@H](O)[C@H]2O)=C1>>C[C@@H]1NC2=C(/N=C\1[C@@H](C)NC1=CC=C(C[C@H](O)[C@H](O)[C@H](O)CO[C@H]3O[C@H](COP(=O)([O-])O[C@@H](CCC(=O)[O-])C(=O)[O-])[C@@H](O)[C@H]3O)C=C1)C(=O)NC(N)=N2.NC(=O)C1=CN([C@@H]2O[C@H](COP(=O)([O-])OP(=O)([O-])OC[C@H]3O[C@@H](N4C=NC5=C4N=CN=C5N)[C@H](O)[C@@H]3O)[C@@H](O)[C@H]2O)C=CC1.[H+]
Status: approved, chemically balanced.
Cross-references: MetaCyc RXN-10029; KEGG R10332; MetaCyc RXN-10029

Enzymes curated in Swiss-Prot (1 proteins, 1 organisms):
- Methylorubrum extorquens (strain ATCC 14718 / DSM 1338 / JCM 2805 / NCIMB 9133 / AM1) (Methylobacterium extorquens): dmrA, Dihydromethanopterin reductase (C5B2R8; experimental; PMID:15028691)

Literature: PMID:15028691
